T-box(Val) regulon
Bacillus subtilis subsp. subtilis str. 168, RegPrecise 3

Biological process: Amino acid metabolism
Effector: Val-tRNA
Regulator family: RF00230
Regulog: T-box(Val) - Bacillales
Regulator type: RNA regulatory element
Size: 1 genes in 1 operons
Method: comparative genomics reconstruction; positions are relative to the first gene's start codon

Regulated operons:
Operon valS
  Element: TACACCTGCTTAGAA... at -283 (score 126.1)
  valS (BSU28090): Valyl-tRNA synthetase (EC 6.1.1.9)
